CLEC4C: innate immunity interactions
Curated in InnateDB. Organism: Homo sapiens.

TCF4 interacts with CLEC4C (physical association; CLEC4C dna). chromatin immunoprecipitation assays, plasmacytoid dendritic cell, lymphoma cell line, PMID 18854153